D-alanyl-D-galactosyl-poly(glycerol phosphate) (cpd16240) in ModelSEED biochemistry

Formed in:
- 9.76 UDP-galactose + 6.08 D-Alanine + (glycerol phosphate)(16) <=> 9.76 UDP + D-alanyl-D-galactosyl-poly(glycerol phosphate) (rxn11314)
Consumed in:
- Diglucosyl-diacylglycerol + D-alanyl-D-galactosyl-poly(glycerol phosphate) <=> H2O + LTA (rxn11315)